tetrahydropteroyl tri-L-glutamate (cpd23695) in ModelSEED biochemistry

formula C29H33N9O12, charge -4, mass 703.0; SMILES Nc1nc2c(c(=O)[nH]1)N[C@@H](CNc1ccc(C(=O)N[C@@H](CCC(=O)N[C@@H](CCC(=O)N[C@@H](CCC(=O)[O-])C(=O)[O-])C(=O)[O-])C(=O)[O-])cc1)CN2; InChIKey RXWVHRYZTWZATH-XSLAGTTESA-J

Synonyms: H4PteGlu3

MetaCyc CPD-1301

Formed in:
- Homocysteine + 5-Methyltetrahydropteroyltri-L-glutamate => L-Methionine + tetrahydropteroyl tri-L-glutamate (rxn19900, EC 2.1.1.14)
- 5-Methyltetrahydropteroyltri-L-glutamate + Selenohomocysteine => Selenomethionine + tetrahydropteroyl tri-L-glutamate (rxn23136, EC 2.1.1.14)
- ATP + L-Glutamate + Tetrahydrofolyl-[Glu](2) <=> ADP + Phosphate + H+ + tetrahydropteroyl tri-L-glutamate (rxn38875, EC 6.3.2.17)